Pathway: D-ribose degradation
Organism: Thermosipho africanus (strain TCF52B)

Class: Carbohydrate metabolism

Sub-pathway: D-ribose 5-phosphate from beta-D-ribopyranose
Step 1 of 2: D-ribose pyranase, gene rbsD (THA_669), UniProt B7IGD0, EC 5.4.99.62
  beta-D-ribopyranose = beta-D-ribofuranose [RHEA:25432]
  Location: Cytoplasm
  Function: Catalyzes the interconversion of beta-pyran and beta-furan forms of D-ribose.
  Evidence for the pathway: by sequence model
